A KEGG ortholog group

This ortholog is essential nuclear protein 1.
KEGG ortholog K14797
Symbol: ENP1, BYSL

[Genes in model organisms]
Homo sapiens (human): BYSL
Mus musculus (house mouse): Bysl
Drosophila melanogaster (fruit fly): bys
Caenorhabditis elegans (nematode): byn-1
Saccharomyces cerevisiae (budding yeast): ENP1
Arabidopsis thaliana (thale cress): AT1G31660
Rattus norvegicus (rat): Bysl
Schizosaccharomyces pombe (fission yeast): enp1
Oryza sativa japonica (Japanese rice): 4346824
